Gpr65: innate immunity interactions
Curated in InnateDB. Organism: Mus musculus.

Stat4 interacts with Gpr65 (transcriptional regulation; Gpr65 dna). chromatin immunoprecipitation array, CD4-positive helper T cell, PMID 19710469